MNXR186843: reaction in the MetaNetX namespace

Reaction: CPD-18240 = a 2,4-dihydroxy 6-(2,4,6-trioxoheptyl)benzoyl-[acp] + H(+) + H2O
Mass and charge balanced.
Compounds:
- CPD-18240 (MNXM1091467; seedM:cpd37104), C28H40N3O15PS*2, charge 0, SMILES [*][NH2+][C@@H](COP(=O)([O-])OCC(C)(C)[C@@H](O)C(=O)NCCC(=O)NCCSC(=O)CC(=O)C=C(O)CC(=O)CC(=O)CC(=O)CC(C)=O)C([*])=O
- a 2,4-dihydroxy 6-(2,4,6-trioxoheptyl)benzoyl-[acp] (MNXM164083; metacycM:CPD-18265), C28H37N3O14PS*2, charge -1, SMILES [*]N[C@@H](COP(=O)([O-])OCC(C)(C)[C@@H](O)C(=O)NCCC(=O)NCCSC(=O)C1=C(CC(=O)CC(=O)CC(C)=O)C=C(O)C=C1O)C([*])=O
- H(+) (MNXM1; mnx:PROTON), H, charge 1, SMILES [H+]
- H2O (WATER; mnx:WATER), H2O, charge 0, SMILES [H]O[H]

The same reaction in each source database:
- ModelSEED rxn46378: CPD-18240 = H2O + CPD-18265
